Compound: (S)-Nandinine
KEGG compound C21370

Properties
  Formula: C19H19NO4
  Exact mass: 325.1314
  Mol weight: 325.3585

Reactions
  (S)-Scoulerine + [Reduced NADPH---hemoprotein reductase] + Oxygen <=> (S)-Nandinine + [Oxidized NADPH---hemoprotein reductase] + 2 H2O (R11405, EC 1.14.19.73)

Cross-references
  PubChem: 319902600
  ChEBI: 132749
